A human signalling or metabolic network element (an asterisk marks a variant)

## Definition
ATXN3* // (BECN1+PIK3C3+ATG14+PIK3R4+AMBRA1)

## Steps
1. ATXN3* has lost its interaction with (BECN1+PIK3C3+ATG14+PIK3R4+AMBRA1).

## Variants
4287v1 (ATXN3*)  ATXN3 mutation

## Genes
ATXN3; ataxin 3 (GeneID 4287)
BECN1; beclin 1 (GeneID 8678)
PIK3C3; phosphatidylinositol 3-kinase catalytic subunit type 3 (GeneID 5289)
ATG14; autophagy related 14 (GeneID 22863)
PIK3R4; phosphoinositide-3-kinase regulatory subunit 4 (GeneID 30849)
AMBRA1; autophagy and beclin 1 regulator 1 (GeneID 55626)

The network described above: Mutation-inactivated ATXN3 to autophagy-vesicle nucleation
KEGG network element N00962, Homo sapiens
Type: Variant

## Network maps
Spinocerebellar ataxia (nt06462)
Pathways of neurodegeneration (nt06466)

## Pathways
Spinocerebellar ataxia (hsa05017)

## Diseases
Spinocerebellar ataxia (SCA) (H00063)

## References
Ashkenazi A et al. Polyglutamine tracts regulate autophagy. Autophagy 13:1613-1614 (2017) doi:10.1080/15548627.2017.1336278
Chen RH et al. Ubiquitin-mediated regulation of autophagy. J Biomed Sci 26:80 (2019) doi:10.1186/s12929-019-0569-y
